Source: MetaCyc pathway diagram

Processes:
1. NADPH + H+ + D-xylopyranose <=> xylitol + NADP+
   catalysed by: aldose reductase; XyrA
2. xylitol + NAD+ <=> H+ + D-xylulose + NADH
   catalysed by: XdhA; EltD; GutB; NAD-dependent xylitol dehydrogenase (needs or is activated by cys) (inhibited by p-chloromercuribenzoate); L-iditol 2-dehydrogenase; xylitol dehydrogenase; D-sorbitol dehydrogenase / NAD-xylitol dehydrogenase; D-sorbitol dehydrogenase
3. NAD+ + D-arabinitol => D-xylulose + H+ + NADH
   catalysed by: DalD; AtlA; MtlD
4. D-xylulose <=> D-xylopyranose
   catalysed by: XylA; D-xylose isomerase (needs or is activated by Co2+, Mg2+, Mn2+)
5. D-xylopyranose + NAD(P)+ => H+ + D-xylonolactone + NAD(P)H
   catalysed by: Gdh
6. NADP+ + D-xylopyranose => D-xylonolactone + NADPH + H+
   catalysed by: Xdh; Xdh (needs or is activated by potassium chloride, Mg2+, sodium chloride)
7. H2O + D-xylonolactone => H+ + D-xylonate
8. D-xylonate => H2O + 2-dehydro-3-deoxy-D-arabinonate
   catalysed by: YjhG (needs or is activated by Mg2+, Mn2+); Xad; D-xylonate dehydratase; YagF
9. NADP+ + D-arabinofuranose => H+ + D-arabinono-1,4-lactone + NADPH
   catalysed by: SSO1300
10. D-arabinono-1,4-lactone + H2O => D-arabinonate + H+
11. D-arabinonate => 2-dehydro-3-deoxy-D-arabinonate + H2O
   catalysed by: AraD
12. 2-dehydro-3-deoxy-D-arabinonate <=> glycolaldehyde + pyruvate
   catalysed by: YagE; 2-dehydro-3-deoxy-D-arabinonate aldolase [multifunctional]; YjhH
13. L-arabinofuranose + NAD(P)+ => NAD(P)H + L-arabinono-1,4-lactone + H+
   catalysed by: Gdh; AraA
14. L-arabinono-1,4-lactone + H2O => L-arabinonate + H+
   catalysed by: AraB
15. L-arabinonate => 2-dehydro-3-deoxy-L-arabinonate + H2O
   catalysed by: D-xylonate dehydratase; AraC
16. 2-dehydro-3-deoxy-L-arabinonate <=> pyruvate + glycolaldehyde
   catalysed by: 2-dehydro-3-deoxy-D-arabinonate aldolase [multifunctional]
17. D-arabinofuranose => D-arabinopyranose
18. D-arabinopyranose <=> D-ribulose
   catalysed by: FucI (needs or is activated by Co2+, Mn2+) (inhibited by L-arabinitol, Cd2+, galactitol, D-ribitol); FucI (needs or is activated by Mn2+) (inhibited by Cd2+, D-ribitol, galactitol, L-arabinitol)
19. D-ribitol + NAD+ <=> D-ribulose + NADH + H+
   catalysed by: RtlA; ribitol dehydrogenase; sorbitol dehydrogenase; RbtD (inhibited by o-phenanthroline, 2-mercaptoethanol, diethyldithiocarbamate, L-dithiothreitol, Hg2+, p-chloromercuribenzoate); EltD
20. D-ribulose + ATP => ADP + D-ribulose 1-phosphate + H+
   catalysed by: FucK
21. D-ribulose 1-phosphate <=> DHAP + glycolaldehyde
   catalysed by: FucA (needs or is activated by Zn2+) (inhibited by phosphoglycolohydroxamate)
22. A + glycolaldehyde => A(H2) + glycolate + H+
   catalysed by: glycolaldehyde oxidoreductase (glycolaldehyde oxidoreductase large subunit, glycolaldehyde oxidoreductase medium subunit, glycolaldehyde oxidoreductase small subunit)
23. glycolaldehyde + NAD+ + H2O => NADH + glycolate + 2 H+
   catalysed by: AldA (inhibited by Zn2+, glycolaldehyde)
24. glycolate + NAD+ <=> NADH + glyoxylate + H+
   catalysed by: glyoxylate reductase 1; glycolate dehydrogenase; GyaR
25. glyoxylate + H2O + acetyl-CoA => H+ + (S)-malate + coenzyme A
   catalysed by: AceB (needs or is activated by Mg2+) (inhibited by pyruvate, oxalate); GlcB [plasma membrane] (needs or is activated by Mn2+ [plasma membrane], Mg2+ [plasma membrane]) (inhibited by 3-bromopyruvate [plasma membrane], phosphoenolpyruvate [plasma membrane], (S)-malate [plasma membrane], oxalate [plasma membrane]); YIR031C; malate synthase; malate/β-methylmalate synthase; MLS; YNL117W; GlcB [plasma membrane]; GlcB (needs or is activated by Mg2+) (inhibited by oxalate, glycolate, pyruvate)
26. NADP+ + xylitol <=> H+ + L-xylulose + NADPH
   catalysed by: L-xylulose reductase; LxrA (inhibited by NADPH, NADP+, L-xylulose); dicarbonyl reductase / L-xylulose reductase
27. β-L-lyxopyranose <=> L-xylulose
   catalysed by: RhaA
28. NADH + L-xylulose + H+ <=> L-arabinitol + NAD+
   catalysed by: LadA; D-galactitol dehydrogenase / L-arabinitol 4-dehydrogenase; EltD
29. NADP+ + L-arabinitol <=> L-arabinopyranose + H+ + NADPH
   catalysed by: aldose reductase; LarA
30. L-arabinofuranose => L-arabinopyranose
31. L-arabinopyranose <=> L-ribulose
   catalysed by: AraA (needs or is activated by Mn2+) (inhibited by L-arabinitol, D-ribitol)
32. L-ribulose + ATP => L-ribulose 5-phosphate + ADP + H+
   catalysed by: AraB
33. L-xylulose + ATP => L-xylulose 5-phosphate + H+ + ADP
   catalysed by: LyxK (needs or is activated by glutathione, Mg2+) (inhibited by ATP)
34. L-xylulose 5-phosphate => L-ribulose 5-phosphate
   catalysed by: UlaE
35. L-ribulose 5-phosphate <=> D-xylulose 5-phosphate
   catalysed by: UlaF; SgbE; AraD
36. 2-dehydro-3-deoxy-D-arabinonate => 2,5-dioxopentanoate + H2O
   catalysed by: 2-keto-3-deoxyxylonate dehydratase; KdaD
37. 2-dehydro-3-deoxy-L-arabinonate => 2,5-dioxopentanoate + H2O
   catalysed by: AraD; 2-keto-3-deoxy-L-lyxonate dehydratase
38. H2O + NAD(P)+ + 2,5-dioxopentanoate => 2-oxoglutarate + NAD(P)H + 2 H+
   catalysed by: AraE; 2-ketoglutarate semialdehyde dehydrogenase
39. H2O + NADP+ + 2,5-dioxopentanoate => 2 H+ + 2-oxoglutarate + NADPH
   catalysed by: α-ketoglutarate semialdehyde dehydrogenase; LhpG; α-ketoglutarate semialdehyde dehydrogenase (D-glucarate-induced isozyme)
40. ATP + D-ribulose <=> ADP + H+ + D-ribulose 5-phosphate
   catalysed by: RtlB; DarK; RbtK; YDR109C; FGGY carbohydrate kinase domain-containing protein [cell]
41. ATP + D-xylulose => H+ + D-xylulose 5-phosphate + ADP
   catalysed by: D-xylulokinase; D-xyulokinase; XkiA (inhibited by ADP, AMP); XylB (needs or is activated by Mg2+) (inhibited by adenylyl-imidodiphosphate, 5-fluoro-xylulose); DalK; D-xylulokinase (inhibited by cyclic-AMP, ADP, AMP); MtlY; AtlB

The pathway described above is: superpathway of pentose and pentitol degradation

Identifier: PWY-5257
